MNXR154049: Transport of 5, 6-Dihydrothymine, Sodium Symport

Reaction: 5,6-dihydrothymine [side 1] + Na(+) [side 1] = 5,6-dihydrothymine [side 2] + Na(+) [side 2]
Mass and charge balanced. Transport between compartments.
Compounds:
- 5,6-dihydrothymine (MNXM1372219; chebi:27468), C5H8N2O2, charge 0, SMILES CC1CNC(=O)NC1=O
- Na(+) (MNXM27; chebi:29101), Na, charge 1, SMILES [Na+]

The same reaction in each source database:
- BiGG 56DTHMt (Transport of 5, 6-Dihydrothymine, Sodium Symport): Sodium [extracellular] + 5,6-Dihydrothymine [extracellular] = Sodium [cytosol] + 5,6-Dihydrothymine [cytosol]
